EC 3.1.1.6: acetylesterase (BRENDA) (part 4 of 5)
Reaction: An acetic ester + H2O = an alcohol + acetate

Function:
- metabolism (the enzyme exhibits the capability to solubilize in vitro beech wood to release water-soluble lignin fragments with molecular masses of 1000-3000 Da); Xylaria polymorpha [Nghi 2015]
- physiological function (a conserved acetyl esterase domain targets bacteriophages to the Vi capsular receptor of Salmonella enterica serovar Typhi); Salmonella enterica serovar Typhi Vi phage IV, Salmonella enterica serovar Typhi Vi phage V, Salmonella enterica serovar Typhi Vi phage VI, Salmonella enterica serovar Typhi Vi phage VII, Salmonella enterica serovar Typhi Vi phage I, Salmonella enterica serovar Typhi Vi phage III [Pickard 2010]
- physiological function (acetylesterase-mediated deacetylation of pectin impairs cell elongation, pollen germination, and plant reproduction. Plants overexpressing PAE1 exhibit severe male sterility, by affecting the development of pollen grains and the capsule, and reduces acetyl content in the pectin of transgenic plants); Populus trichocarpa [Gou 2012]
- physiological function (the enzyme deacetylates oligosaccharides in the plant cell wall); Trichoderma reesei [Jamrichova 2015]
- physiological function (the enzyme is involved in biotic and abiotic stress tolerance); Arabidopsis thaliana [Philippe 2017]

Expression:
- up-regulated (isoforms PAE4 and PAE2 are expressed in response to biotic stress, including biotrophic and necrotrophic fungi penetration including Botrytis cinerea, Hyaloperonospora arabidopsis, and Phytophthora infestans. Isoform PAE2 is highly induced in response to osmotic stress and to a certain extent to salt stress. In roots, PAE4 expression is slightly over-expressed in response to salt stress as is isoform PAE8); Arabidopsis thaliana [Philippe 2017]
- up-regulated (the addition of ZnSO4 enhances enzyme production by 37%); Pseudomonas sp. [Ju 2012]

Localisation:
- not detectable by ELISA using cell surface domain-specific antibody; Homo sapiens [Ilhan 2008]
- viruses are located in the cytoplasm and at perinuclear sites in the transfected COS-7 cells; Alphacoronavirus [Lin 2000]
- cell membrane (heavy membrane after sucrose density gradient cell fractionation on Hep-G2 (full-length protein and 32 kDa variant) and RINm5F cells (full-length protein)); Homo sapiens [Ilhan 2008]
- cell wall; Cichorium intybus [Thonar 2006]
- cytoplasm; Trypanosoma brucei, Bacillus subtilis [Steiger 1980, Higerd 1973]
- cytosol (32 kDa low molecular weight variant, sucrose density gradient cell fractionation on RINm5F cells); Homo sapiens [Ilhan 2008]
- extracellular; Rhodotorula mucilaginosa, Schizophyllum commune, Trichoderma reesei, Bacillus subtilis, Meyerozyma guilliermondii [Lee 1987, Biely 1988, Poutanen 1988, Higerd 1973, Basaran 2000, Li 2008]
- extracellular (19 N-terminal residues serve as signal peptide for secretion); Trichoderma reesei [Li 2008]
- extracellular (C-terminus of full-length protein (residues 62-416) as revealed by cell surface domain-specific FACS analyses on monocytes and Hep-G2 cells as well as cell surface domain-specific cytochemistry and confocal microscopy on liver, kidney, and pancreas, detection by ELISA in urine and supernatant of thrombin-treated Hep-G2 cells); Homo sapiens [Ilhan 2008]

Source tissue:
- acetic acid esterase from 72 h ragi malt; Eleusine coracana [Latha 2007]
- adult (ubiquitous transcript of ca. 2.4 kb, highest gene expression level in liver, placenta and heart, Northern blot); Homo sapiens [Ilhan 2008]
- artery wall (kidney, cytochemistry and confocal microscopy); Homo sapiens [Ilhan 2008]
- commercial preparation; Aspergillus niger [Altaner 2003]
- cotyledon; Arabidopsis thaliana [Philippe 2017]
- culture condition:wheat straw-grown cell; Xylaria polymorpha [Nghi 2015]
- culture supernatant; Trichoderma reesei [Li 2008]
- culture-condition:beech wood-grown cell; Xylaria polymorpha [Nghi 2015]
- embryo (ubiquitous transcript of ca. 2.4 kb, highest gene expression level in liver and kidney, Northern blot); Homo sapiens [Ilhan 2008]
- endothelial cell (kidney, cytochemistry and confocal microscopy); Homo sapiens [Ilhan 2008]
- flower; Arabidopsis thaliana [Philippe 2017]
- HEK-293 cell (lower expression level than in Hep-G2 cells as revealed by Northern blot and quantitative RT-PCR, serum-induced inhibition of gene expression (quantitative RT-PCR, FACS, reporter gene assay)); Homo sapiens [Ilhan 2008]
- Hep-G2 cell (strong expression, lower expression level than in liver as revealed by Northern blot and quantitative RT-PCR, cell fractionation, FACS analysis); Homo sapiens [Ilhan 2008]
- husk; Citrus sinensis [Pasta 2004]
- hypocotyl; Arabidopsis thaliana [Philippe 2017]
- inflorescence (spikelets, maximal in immature florescences, isozyme Est-B is increased during development, activity of isozymes at different developmental stages, overview); Cymbopogon martinii [Dubey 2003]
- kidney (lower expression level than in liver as revealed by Northern blot and quantitative RT-PCR, Western blot, strong in glomeruli and tubular structures according to cytochemistry and confocal microscopy); Homo sapiens [Ilhan 2008]
- leaf; Arabidopsis thaliana [Philippe 2017]
- leaf (young); Vitis vinifera [Orasmo 2007]
- leaf bud; Vitis vinifera [Orasmo 2007]
- leukocyte (no expression in granulocytes and lymphocytes according to cell surface domain-specific FACS analyses); Homo sapiens [Ilhan 2008]
- liver (highest expression level as revealed by Northern blot and quantitative RT-PCR, Western blot, cytochemistry and confocal microscopy); Homo sapiens [Ilhan 2008]
- mycelium (high transcript level induced by 4 mM sophorose, 1% (w/v) cellulose, 1% (w/v) oat spelt xylan, or 1% (w/v) lactose, significant transcript levels induced by 1% (w/v) L-arabinose, low transcript levels induced by acetic acid (4 mM sodium acetate, 1% (w/v) glycerol), revealed by Northern blot); Trichoderma reesei [Li 2008]
- pancreatic islet (highest expression within pancreatic tissue at the islets of Langerhans, revealed by cytochemistry and confocal microscopy); Homo sapiens [Ilhan 2008]
- peripheral blood mononuclear cell (high expression on monocytes according to cell-surface domain-specific FACS analyses); Homo sapiens [Ilhan 2008]
- placenta (high expression level, Northern blot, quantitative RT-PCR); Homo sapiens [Ilhan 2008]
- pollen; Arabidopsis thaliana [Philippe 2017]
- root; Cichorium intybus, Arabidopsis thaliana [Thonar 2006, Philippe 2017]
- seed; Arabidopsis thaliana [Philippe 2017]
- SH-SY5Y cell (quantitative RT-PCR, Western blot); Homo sapiens [Ilhan 2008]
- shoot; Arabidopsis thaliana [Philippe 2017]
- silique; Arabidopsis thaliana [Philippe 2017]
- stem; Arabidopsis thaliana [Philippe 2017]
- urine (ELISA using cell surface domain-specific antibody); Homo sapiens [Ilhan 2008]
- vascular smooth muscle cell (kidney, cytochemistry and confocal microscopy); Homo sapiens [Ilhan 2008]

Post-translational modification:
- residues C140, C149 and C409 with putative intra- and intermolecular disulfide bonds, in silico analysis; Homo sapiens [Ilhan 2008]
- glycoprotein; Alphacoronavirus, Trichoderma reesei [Lin 2000, Jamrichova 2015]
- glycoprotein (N-glycosylation, sensitive to endoglycosidase H but not to O-glycosidase treatment, putative acceptor sites: N45, N146, N198, N204, N278); Trichoderma reesei [Li 2008]
- glycoprotein (residues N160 and N196 are potential sites, in silico analysis); Homo sapiens [Ilhan 2008]
- side-chain modification (glycoprotein, 3.34% carbohydrate); Sclerotinia sp. [Oi 1974]

Variants:
- construction of selenomethionine enzyme by growth of the recombinant methionine auxotroph Escherichia coli strain B834-(DE3) expressing the enzyme in minimal medium containing selenomethionine; Rhodococcus sp. [Zhu 2003]
- random mutagenesis and screening for thermostable mutants at 85°C; Escherichia coli [Farias 2007]
- C16A (the mutant shows strongly reduced activity (to about 10%) compared to the wild type enzyme); Talaromyces pinophilus [Watanabe 2015]
- D179A (the mutant shows strongly reduced activity (to about 50%) compared to the wild type enzyme); Talaromyces pinophilus [Watanabe 2015]
- E188D (very low specific activity, R enantioselectivity of above 100, S enantioselectivity of 26, mutant generated using a focused directed-evolution approach based on saturation mutagenesis according to CASTing method); Bacillus subtilis [Bartsch 2008]
- E188W (very low specific activity similar to mutant M193C, S enantioselectivity of 26); Bacillus subtilis [Bartsch 2008]
- E188W/M193C (14% of wild-type specific activity, wider substrate range than wild-type with respect to tertiary alcohol acetates, inversed enantioselectivity, S enantioselectivity of 64, binding of S enantiomer of substrate 1,1,1-trifluoro-2-phenyl-but-3-yn-1-yl acetate with lower free energy than wild-type, M193C mutation seems to stabilize S orientation, mutant generated using a focused directed-evolution approach based on saturation mutagenesis according to CASTing method); Bacillus subtilis [Bartsch 2008]
- F152A (the mutant has activities similar to that of wild type enzyme for 1-naphthyl acetate hydrolysis); Sinorhizobium meliloti [Oh 2016]
- H182A (the mutant shows strongly reduced activity (to about 50%) compared to the wild type enzyme); Talaromyces pinophilus [Watanabe 2015]
- L209F (the mutant shows 3.8fold increased activity compared to the wild type enzyme); Escherichia coli [Kobayashi 2012]
- L97F (the mutant shows 5.4fold increased activity compared to the wild type enzyme); Escherichia coli [Kobayashi 2012]
- L97F/L209F (the mutant shows 28.8fold increased activity compared to the wild type enzyme); Escherichia coli [Kobayashi 2012]
- M155A (the mutant has activities similar to that of wild type enzyme for 1-naphthyl acetate hydrolysis); Sinorhizobium meliloti [Oh 2016]
- M193C (very low specific activity similar to mutant E188W, R enantioselectivity of 16); Bacillus subtilis [Bartsch 2008]
- N96A (the mutant has almost no activity); Sinorhizobium meliloti [Oh 2016]
- R179A (mutation in interaction consensus sequence, wild-type activity, loss of interaction with Aes interactors such as MalY); Escherichia coli [DAmbrosio 2008]
- R48A (the enzymatic activity of the mutant is enhanced by improvement of catalytic efficiency (3.7fold with 4-nitrophenyl butyrate and 8fold with tributyrin as substrate)); Escherichia coli [Kobayashi 2010]
- R48E (the enzymatic activity of the mutant is enhanced by improvement of catalytic efficiency (3.4fold with 4-nitrophenyl butyrate and 1.3fold with tributyrin as substrate)); Escherichia coli [Kobayashi 2010]
- R48K (the catalytic efficiency of the mutant is similar to the wild type enzyme); Escherichia coli [Kobayashi 2010]
- R48S (the enzymatic activity of the mutant is enhanced by improvement of catalytic efficiency (2.6fold with 4-nitrophenyl butyrate and 9.7fold with tributyrin as substrate)); Escherichia coli [Kobayashi 2010]
- R69A (the mutant has about 25% activity for 1-naphthyl acetate hydrolysis compared to the wild type enzyme); Sinorhizobium meliloti [Oh 2016]
- S10A (the mutant shows strongly reduced activity (to about 10%) compared to the wild type enzyme); Talaromyces pinophilus [Watanabe 2015]
- S13A (the mutant shows complete loss of activity); Sinorhizobium meliloti [Oh 2016]
- T74A (random mutagenesis, the mutant shows increased thermostability compared to the wild-type enzyme); Escherichia coli [Farias 2007]
- V20D (site-directed mutagenesis, the mutant shows slightly reduced thermal stability compared to the wild-type enzyme, kinetic analysis, overview); Escherichia coli [Del Vecchio 2006]
- W151A (the mutant has activities similar to that of wild type enzyme for 1-naphthyl acetate hydrolysis); Sinorhizobium meliloti [Oh 2016]
- Y101A (the mutant has almost no activity); Sinorhizobium meliloti [Oh 2016]

Subunits:
- ? * 23000, SDS-PAGE, AXE II; Talaromyces purpureogenus [Egana 1996]
- ? * 30000, SDS-PAGE; Sus scrofa [Pullan 1985]
- ? * 30480, SDS-PAGE; Aspergillus niger [Kormelink 1993]
- ? * 34000, SDS-PAGE; Streptomyces lividans [Dupont 1996]
- ? * 45000, SDS-PAGE; Trichoderma reesei [Poutanen 1988]
- ? * 48000, SDS-PAGE, AXE I; Talaromyces purpureogenus [Egana 1996]
- ? * 55000, SDS-PAGE; Fibrobacter succinogenes [McDermid 1990]
- x * 20000, SDS-PAGE; Acinetobacter sp. [Qian 2004]
- x * 30000, SDS-PAGE; Aspergillus oryzae [Puchart 2007]
- x * 35000, x * 50000, and x * 65000, SDS-PAGE of enzyme isoforms; Cichorium intybus [Thonar 2006]
- x * 36000, SDS-PAGE; Lichtheimia corymbifera, Pseudomonas putida [Zhou 2014, Millar 2017]
- x * 36300, calculated from amino acid sequence; Pseudomonas putida [Millar 2017]
- x * 38000, SDS-PAGE; Escherichia coli [Wu 2017]
- x * 38290, calculated from amino acid sequence; Trichoderma reesei [Jamrichova 2015]
- x * 38400, calculated from amino acid sequence; Podospora anserina [Puchart 2015]
- x * 40000, SDS-PAGE; Escherichia coli [Kobayashi 2012]
- x * 42800, calculated from amino acid sequence; Populus trichocarpa [Gou 2012]
- x * 44000, calculated from amino acid sequence; Xylaria polymorpha [Nghi 2015]
- x * 45000, SDS-PAGE; Citrus sinensis, Trichoderma reesei [Pasta 2004, Jamrichova 2015]
- x * 53000, SDS-PAGE; Podospora anserina [Puchart 2015]
- dimer (2 * 27000, isoenzyme EstI, 2 * 22500, isoenzyme Est II, SDS-PAGE); Marchantia polymorpha [Shimoda 2004]
- dimer (2 * 39500, SDS-PAGE); Nocardia sp. [Eubanks 1974]
- dimer (determined by affinity using pull down); Escherichia coli [DAmbrosio 2008]
- hexamer (x-ray crystallography); Sinorhizobium meliloti [Oh 2018]
- monomer (1 * 32000, SDS-PAGE); Aspergillus niger [Linden 1994]
- monomer (1 * 36000, SDS-PAGE); Petroselinum crispum, Aspergillus oryzae [Matern 1983, Tenkanen 1995]
- monomer (1 * 67000, SDS-PAGE); Meyerozyma guilliermondii [Basaran 2000]
- monomer (1 * 70000, SDS-PAGE); Bos taurus [Arav 1987]
- multimer (x * 40000, SDS-PAGE); Bacillus pumilus [Degrassi 1998]
- octamer; Sinorhizobium meliloti [Oh 2016]
- tetramer (4 * 19700, SDS-PAGE); Eleusine coracana [Latha 2007]
- tetramer (4 * 38000, gel filtration on Sephacryl S-200 HR column); Streptomyces sp. [Chungool 2008]

Molecular weight:
- esterase isozyme analysis by native PAGE; Vitis vinifera [Orasmo 2007]
- 155000 Da (native, gel-filtration on Sephacryl S-200 HR column); Streptomyces sp. [Chungool 2008]
- 160000 Da (gel filtration); Aspergillus niger, Bacillus subtilis [Schoebel 1980, Higerd 1973]
- 190000 Da (gel filtration); Bacillus pumilus [Degrassi 1998]
- 19700 Da (4 * 19700, SDS-PAGE); Eleusine coracana [Latha 2007]
- 20000 Da (x * 20000, SDS-PAGE); Acinetobacter sp. [Qian 2004]
- 22500 Da (2 * 27000, isoenzyme EstI, 2 * 22500, isoenzyme Est II, SDS-PAGE); Marchantia polymorpha [Shimoda 2004]
- 23000 Da (? * 23000, SDS-PAGE, AXE II); Talaromyces purpureogenus [Egana 1996]
- 27000 Da (2 * 27000, isoenzyme EstI, 2 * 22500, isoenzyme Est II, SDS-PAGE); Marchantia polymorpha [Shimoda 2004]
- 29000 Da (preparative electrophoresis-purified EST1, SDS-PAGE); Kluyveromyces marxianus [Monti 2008]
- 30000 Da (? * 30000, SDS-PAGE); Sus scrofa [Pullan 1985]
- 30000 Da (degradation product, Western blot, not detectable by cytosolic domain-specific antibody); Homo sapiens [Ilhan 2008]
- 30000 Da (x * 30000, SDS-PAGE); Aspergillus oryzae [Puchart 2007]
- 30480 Da (? * 30480, SDS-PAGE); Aspergillus niger [Kormelink 1993]
- 32000 Da (1 * 32000, SDS-PAGE); Aspergillus niger [Linden 1994]
- 32000 Da (low molecular variant, membrane associated (Hep-G2 cell) or cytosolic (RINm5F cell), Western blot); Homo sapiens [Ilhan 2008]
- 34000 Da (? * 34000, SDS-PAGE); Streptomyces lividans [Dupont 1996]
- 35000 Da (gel filtration); Petroselinum crispum, Candida bororiensis, Aspergillus niger [Matern 1983, Bucholtz 1976, Linden 1994]
- 35000 Da (x * 35000, x * 50000, and x * 65000, SDS-PAGE of enzyme isoforms); Cichorium intybus [Thonar 2006]
- 36000 Da (1 * 36000, SDS-PAGE); Petroselinum crispum, Aspergillus oryzae [Matern 1983, Tenkanen 1995]
- 36000 Da (x * 36000, SDS-PAGE); Lichtheimia corymbifera [Zhou 2014]
- 37090 Da (theoretical, polypeptide of 348 amino acids); Trichoderma reesei [Li 2008]
- 38000 Da (SDS-PAGE); Streptomyces sp. [Chungool 2008]
- 39500 Da (2 * 39500, SDS-PAGE); Nocardia sp. [Eubanks 1974]
- 40000 Da (gel filtration); Aspergillus oryzae [Tenkanen 1995]
- 40000 Da (x * 40000, SDS-PAGE); Bacillus pumilus, Escherichia coli [Degrassi 1998, Kobayashi 2012]
- 42000 Da (over-expression in Hypocrea jecorina Rut-C30, SDS-PAGE, molecular weight shift of purified recombinant enzyme (below theoretical weight) upon treatment with endoglycosidase H); Trichoderma reesei [Li 2008]
- 42800 Da (x * 42800, calculated from amino acid sequence); Populus trichocarpa [Gou 2012]
- 45000 Da (? * 45000, SDS-PAGE); Trichoderma reesei [Poutanen 1988]
- 45000 Da (SDS-PAGE); Trichoderma reesei [Li 2008]
- 45000 Da (gel filtration, isoenzyme Est II); Marchantia polymorpha [Shimoda 2004]
- 45000 Da (x * 45000, SDS-PAGE); Citrus sinensis [Pasta 2004]
- 48000 Da (? * 48000, SDS-PAGE, AXE I); Talaromyces purpureogenus [Egana 1996]
- 50000 Da (full-length protein, Western blot); Homo sapiens [Ilhan 2008]
- 50000 Da (x * 35000, x * 50000, and x * 65000, SDS-PAGE of enzyme isoforms); Cichorium intybus [Thonar 2006]
- 51000 Da (gel filtration); Bacillus subtilis [Higerd 1973]
- 52000 Da (high molecular variant in Hep-G2 and SH-SY5Y cells, Western blot); Homo sapiens [Ilhan 2008]
- 54000 Da (gel filtration, isoenzyme Est I); Marchantia polymorpha [Shimoda 2004]
- 55000 Da (? * 55000, SDS-PAGE); Fibrobacter succinogenes [McDermid 1990]
- 65000 Da (gel filtration); Meyerozyma guilliermondii [Basaran 2000]
- 65000 Da (x * 35000, x * 50000, and x * 65000, SDS-PAGE of enzyme isoforms); Cichorium intybus [Thonar 2006]
- 67000 Da (1 * 67000, SDS-PAGE); Meyerozyma guilliermondii [Basaran 2000]
- 67000-68000 Da (gel filtration); Trichoderma reesei, Bos taurus [Poutanen 1988, Arav 1987]
- 70000 Da (1 * 70000, SDS-PAGE); Bos taurus [Arav 1987]
- 78500 Da (gel filtration); Sclerotinia sp. [Oi 1974]
- 79400 Da (gel filtration); Eleusine coracana [Latha 2007]
- 84000 Da (sucrose density gradient centrifugation); Nocardia sp. [Eubanks 1974]

pH optimum:
- 4.5-6; Aspergillus oryzae [Puchart 2007]
- 5.3 (AXE I); Talaromyces purpureogenus [Egana 1996]
- 5.5; Trichoderma reesei, Aspergillus niger [Poutanen 1988, Altaner 2003]
- 5.5-6; Aspergillus niger [Kormelink 1993]
- 6; Talaromyces pinophilus [Watanabe 2015]
- 6 (AXE II); Talaromyces purpureogenus [Egana 1996]
- 6.2 (assay at); Vitis vinifera [Orasmo 2007]
- 6.7; Lactiplantibacillus plantarum [Oterholm 1972]
- 7; Fibrobacter succinogenes, Aspergillus niger [McDermid 1990, Schoebel 1980, Linden 1994]
- 7.1; Escherichia coli [Farias 2007]
- 7.5; Streptomyces lividans, Meyerozyma guilliermondii, Eleusine coracana, Thermotoga maritima [Dupont 1996, Basaran 2000, Latha 2007, Levisson 2012]
- 7.5 (assay at); Escherichia coli [Del Vecchio 2006]
- 7.5-8.5; Pseudomonas putida [Millar 2017]
- 7.5-9; Nocardia sp. [Eubanks 1974]
- 8; Bacillus pumilus, Acinetobacter sp., Lichtheimia corymbifera [Degrassi 1998, Qian 2004, Zhou 2014]
- 8-10; Rhodotorula mucilaginosa [Lee 1987]
- 8.09; Escherichia coli [Wu 2017]
- 8.5 (assay at, substrate geranyl acetate); Cymbopogon martinii [Dubey 2003]
- 9; Orpinomyces sp. [Blum 1999]
- 9 (EST1 sample after anion-exchange chromatography, p-nitrophenyl acetate as substrate, 20°C); Kluyveromyces marxianus [Monti 2008]

References:
[Egana 1996] Egana, L.; Gutierrez, R.; Caputo, V.; Peirano, A.; Steiner, J.; Eyzaguirre, J. Purification and characterization of two acetyl xylan esterases from Penicillium purpurogenum (1996), Biotechnol. Appl. Biochem., 24, 33-39.
[Kormelink 1993] Kormelink, F.J.M.; Lefebvre, B.; Strozyk, F.; Voragen, A.G.J. Purification and characterization of an acetyl xylan esterase from Aspergillus niger (1993), J. Biotechnol., 27, 267-282.
[Degrassi 1998] Degrassi, G.; Okeke, B.C.; Bruschi, C.V.; Venturi, V. Purification and characterization of an acetyl xylan esterase from Bacillus pumilus (1998), Appl. Environ. Microbiol., 64, 789-792.
[McDermid 1990] McDermid, K.P.; Forsberg, C.W.; MacKenzie, C.R. Purification and properties of an acetylxylan esterase from Fibrobacter succinogenes S85 (1990), Appl. Environ. Microbiol., 56, 3805-3810.
[Lee 1987] Lee, H.; To, R.J.B.; Latta, R.K.; Biely, P.; Schneider, H. Some properties of extracellular acetylxylan esterase produced by the yeast Rhodotorula mucilaginosa (1987), Appl. Environ. Microbiol., 53, 2831-2834.
[Biely 1988] Biely, P.; MacKenzie, C.R.; Schneider, H. Acetylxylan esterase of Schizophyllum commune (1988), Methods Enzymol., 160, 700-707.
[Pullan 1985] Pullan, L.M.; Noltmann, E.A. Purification and properties of pig muscle carbonic anhydrase III (1985), Biochim. Biophys. Acta, 839, 147-154.
[Matern 1983] Matern, U. Acylhydrolases from parsley (Petroselinum hortense). Relative distribution and properties of four esterases hydrolyzing malonic acid hemiesters of flavonoid glucosides (1983), Arch. Biochem. Biophys., 224, 261-271.
[Poutanen 1988] Poutanen, K.; Sundberg, M. An acetyl esterase of Trichoderma reesei and its role in the hydrolysis of acetyl xylans (1988), Appl. Microbiol. Biotechnol., 28, 419-424.
[Arav 1987] Arav, R.; Rimon, S. Purification and characterization of acetyl esterase from bull testes (1987), Biochim. Biophys. Acta, 916, 313-320.
[Schoebel 1980] Schoebel, B.; Pollmann, W. Isolierung und Charakterisierung einer Acetylester-Hydrolase aus Aspergillus niger (1980), Z. Naturforsch. C, 35, 696-698.
[Steiger 1980] Steiger, R.F.; Opperdoes, F.R.; Bontemps, J. Subcellular fractionation of Trypanosoma brucei bloodstream forms with special reference to hydrolases (1980), Eur. J. Biochem., 105, 163-175.
[Bucholtz 1976] Bucholtz, M.L.; Light, R.J. Hydrolysis of 13-sophorosyloxydocosanoic acid esters by acetyl- and carboxylesterases isolated from Candida bororiensis (1976), J. Biol. Chem., 251, 431-437.
[Eubanks 1974] Eubanks, E.F.; Forney, F.W.; Larson, A.D. Purification and characterization of the nocardial acetylesterase involved in 2-butanone degradation (1974), J. Bacteriol., 120, 1133-1143.
[Oi 1974] Oi, S. Physical and chemical properties of crystalline acetylesterase from Sclerotinia fungus (1974), Agric. Biol. Chem., 38, 809-816.
[Higerd 1973] Higerd, T.B.; Spizizen, J. Isolation of two acetyl esterases from extracts of Bacillus subtilis (1973), J. Bacteriol., 114, 1184-1192.
[Oterholm 1972] Oterholm, A.; Witter, L.D.; Ordal, Z.J. Purification and properties of an acetyl ester hydrolase (acetylesterase) from Lactobacillus plantarum (1972), J. Dairy Sci., 55, 8-13.
[Dupont 1996] Dupont, C.; Daigneault, N.; Shareck, F.; Morosoli, R.; Kluepfel, D. Purification and characterization of an acetyl xylan esterase produced by Streptomyces lividans (1996), Biochem. J., 319, 881-886.
[Tenkanen 1995] Tenkanen, M.; Thornton, J.; Viikari, L. An acetylglucomannan esterase of Aspergillus oryzae; purification, characterization and role in the hydrolysis of O-acetyl-galactoglucomannan (1995), J. Biotechnol., 42, 197-206.
[Blum 1999] Blum, D.L.; Li, X.L.; Chen, H.; Ljungdahl, L.G. Characterization of an acetyl xylan esterase from the anaerobic fungus Orpinomyces sp. strain PC-2 (1999), Appl. Environ. Microbiol., 65, 3990-3995.
[Linden 1994] Linden, J.; Samara, M.; Decker, S.; Johnson, E.; Boyer, M.; Pecs, M.; Adney, W.; Himmel, M. Purification and characterization of an acetyl esterase from Aspergillus niger (1994), Appl. Biochem. Biotechnol., 45, 383-393.
[Altaner 2003] Altaner, C.; Saake, B.; Puls, J. Specificity of an Aspergillus niger esterase deacetylating cellulose acetate (2003), Cellulose, 10, 85-95.
[Zhu 2003] Zhu, X.; Larsen, N.A.; Basran, A.; Bruce, N.C.; Wilson, I.A. Observation of an arsenic adduct in an acetyl esterase crystal structure (2003), J. Biol. Chem., 278, 2008-2014.
[Lin 2000] Lin, X.Q.; Chouljenko, V.N.; Kousoulas, K.G.; Storz, J. Temperature-sensitive acetylesterase activity of haemagglutinin-esterase specified by respiratory bovine coronaviruses (2000), J. Med. Microbiol., 49, 1119-1127.
[Basaran 2000] Basaran, P.; Hang, Y.D. Purification and characterization of acetyl esterase from Candida guilliermondii (2000), Lett. Appl. Microbiol., 30, 167-171.
[Dubey 2003] Dubey, V.S.; Bhalla, R.; Luthra, R. An esterase is involved in geraniol production during palmarosa inflorescence development (2003), Phytochemistry, 63, 257-264.
[Pasta 2004] Pasta, P.; Verga, R.; Zambianchi, F.; Daminati, M. Acetyl esterase from Mediterranean oranges: Partial purification, immobilization and biotransformations (2004), Biocatal. Biotransform., 22, 221-224.
[Thonar 2006] Thonar, C.; Liners, F.; Van Cutsem, P. Polymorphism and modulation of cell wall esterase enzyme activities in the chicory root during the growing season (2006), J. Exp. Bot., 57, 81-89.
[Qian 2004] Qian, J.H.; Xu, J.H. Catalytic performance of a highly enantioselective (R)-ester hydrolase from a new isolate Acinetobacter sp. CGMCC 0789 (2004), J. Mol. Catal. B, 27, 227-232.
[Shimoda 2004] Shimoda, K.; Kubota, N.; Hirata, T.; Kawano, T. Asymmetric transformation of enol acetates with esterases from Marchantia polymorpha (2004), J. Mol. Catal. B, 29, 123-127.
[Orasmo 2007] Orasmo, G.R.; Oliveira-Collet, S.A.; Lapenta, A.S.; de Fatima P. S. Machado, M. Biochemical and genetic polymorphisms for carboxylesterase and acetylesterase in grape clones of Vitis vinifera L. (Vitaceae) cultivars (2007), Biochem. Genet., 45, 663-670.
[Latha 2007] Latha, G.M.; Muralikrishna, G. Purification and partial characterization of acetic acid esterase from malted finger millet (Eleusine coracana, Indaf-15) (2007), J. Agric. Food Chem., 55, 895-902.
[Puchart 2007] Puchart, V.; Vrsanska, M.; Mastihubova, M.; Topakas, E.; Vafiadi, C.; Faulds, C.B.; Tenkanen, M.; Christakopoulos, P.; Biely, P. Substrate and positional specificity of feruloyl esterases for monoferuloylated and monoacetylated 4-nitrophenyl glycosides (2007), J. Biotechnol., 127, 235-243.
[Farias 2007] Farias, T.; Mandrich, L.; Rossi, M.; Manco, G. Biochemical and thermostability features of acetyl esterase Aes from Escherichia coli (2007), Protein Pept. Lett., 14, 165-169.
[Del Vecchio 2006] Del Vecchio, P.; Graziano, G.; Barone, G.; Mandrich, L.; Rossi, M.; Manco, G. Temperature-induced denaturation of Aes acetyl-esterase from Escherichia coli (2006), Thermochim. Acta, 441, 144-149.
[Bartsch 2008] Bartsch, S.; Kourist, R.; Bornscheuer, U.T. Complete inversion of enantioselectivity towards acetylated tertiary alcohols by a double mutant of a Bacillus subtilis esterase (2008), Angew. Chem. Int. Ed. Engl., 47, 1508-1511.
[Li 2008] Li, X.L.; Skory, C.D.; Cotta, M.A.; Puchart, V.; Biely, P. Novel family of carbohydrate esterases, based on identification of the Hypocrea jecorina acetyl esterase gene (2008), Appl. Environ. Microbiol., 74, 7482-7489.
[Ilhan 2008] Ilhan, A.; Gartner, W.; Nabokikh, A.; Daneva, T.; Majdic, O.; Cohen, G.; Boehmig, G.A.; Base, W.; Hoerl, W.H.; Wagner, L. Localization and characterization of the novel protein encoded by C20orf3 (2008), Biochem. J., 414, 485-495.
[Monti 2008] Monti, D.; Ferrandi, E.E.; Righi, M.; Romano, D.; Molinari, F. Purification and characterization of the enantioselective esterase from Kluyveromyces marxianus CBS 1553 (2008), J. Biotechnol., 133, 65-72.
[DAmbrosio 2008] DAmbrosio, C.; Mandrich, L.; Rossi, M.; Scaloni, A.; Manco, G. A proteomic approach to study Escherichia coli. Acetyl esterase interactors unveil a sequence motif involved in protein-protein interaction (2008), Protein Pept. Lett., 15, 333-340.
[Chungool 2008] Chungool, W.; Thongkam, W.; Raweesri, P.; Thamchaipenet, A.; Pinphanichakarn, P. Production, purification, and characterization of acetyl esterase from Streptomyces sp. PC22 and its action in cooperation with xylanolytic enzymes on xylan degradation (2008), World J. Microbiol. Biotechnol., 24, 549-556.
[Pickard 2010] Pickard, D.; Toribio, A.L.; Petty, N.K.; van Tonder, A.; Yu, L.; Goulding, D.; Barrell, B.; Rance, R.; Harris, D.; Wetter, M.; Wain, J.; Choudhary, J.; Thomson, N.; Dougan, G. A conserved acetyl esterase domain targets diverse bacteriophages to the Vi capsular receptor of Salmonella enterica serovar Typhi (2010), J. Bacteriol., 192, 5746-5754.
[Kobayashi 2010] Kobayashi, R.; Hirano, N.; Kanaya, S.; Saito, I.; Haruki, M. Enhancement of the enzymatic activity of Escherichia coli acetyl esterase by random mutagenesis (2010), J. Mol. Catal. B, 67, 155-161.
[Ju 2012] Ju, X.; Yu, H.; Pan, J.; Xu, J. Improved production of Pseudomonas sp. ECU1011 acetyl esterase by medium design and fed-batch fermentation (2012), Bioprocess Biosyst. Eng., 35, 323-331.
[Kobayashi 2012] Kobayashi, R.; Hirano, N.; Kanaya, S.; Haruki, M. Enhancement of the enzymatic activity of Escherichia coli acetyl esterase by a double mutation obtained by random mutagenesis (2012), Biosci. Biotechnol. Biochem., 76, 2082-2088.
[Gou 2012] Gou, J.Y.; Miller, L.M.; Hou, G.; Yu, X.H.; Chen, X.Y.; Liu, C.J. Acetylesterase-mediated deacetylation of pectin impairs cell elongation, pollen germination, and plant reproduction (2012), Plant Cell, 24, 50-65.
[Zhou 2014] Zhou, W.; Liu, X.; Ye, L.; Feng, M.; Zhou, P.; Shi, X. The biotransformation of astragalosides by a novel acetyl esterase from Absidia corymbifera AS2 (2014), Process Biochem., 49, 1464-1471.
[Levisson 2012] Levisson, M.; Han, G.W.; Deller, M.C.; Xu, Q.; Biely, P.; Hendriks, S.; Ten Eyck, L.F.; Flensburg, C.; Roversi, P.; Miller, M.D.; McMullan, D.; von Delft, F.; Kreusch, A.; Deacon, A.M.; van der Oost, J.; Lesley, S.A.; Elsliger, M.A.; Kengen, S.W.; Wilson, I.A. Functional and structural characterization of a thermostable acetyl esterase from Thermotoga maritima (2012), Proteins, 80, 1545-1559.
[Puchart 2015] Puchart, V.; Berrin, J.G.; Haon, M.; Biely, P. A unique CE16 acetyl esterase from Podospora anserina active on polymeric xylan (2015), Appl. Microbiol. Biotechnol., 99, 10515-10526 .
[Millar 2017] Millar, R.; Rahmanpour, R.; Yuan, E.W.J.; White, C.; Bugg, T.D.H. Esterase EstK from Pseudomonas putida mt-2 An enantioselective acetylesterase with activity for deacetylation of xylan and poly(vinylacetate) (2017), Biotechnol. Appl. Biochem., 64, 803-809 .
[Philippe 2017] Philippe, F.; Pelloux, J.; Rayon, C. Plant pectin acetylesterase structure and function new insights from bioinformatic analysis (2017), BMC Genomics, 18, 456 .
[Oh 2018] Oh, C.; Ryu, B.; Yoo, W.; Nguyen, D.; Kim, T.; Ha, S.; Doohun Kim, T.; Kim, K. Identification and crystallographic analysis of a new carbohydrate acetylesterase (SmAcE1) from Sinorhizobium meliloti (2018), Crystals, 8, 12 .
[Watanabe 2015] Watanabe, M.; Fukada, H.; Inoue, H.; Ishikawa, K. Crystal structure of an acetylesterase from Talaromyces cellulolyticus and the importance of a disulfide bond near the active site (2015), FEBS Lett., 589, 1200-1206 .
[Oh 2016] Oh, C.; Ryu, B.H.; An, D.R.; Nguyen, D.D.; Yoo, W.; Kim, T.; Ngo, T.D.; Kim, H.S.; Kim, K.K.; Kim, T.D. Structural and biochemical characterization of an octameric carbohydrate acetylesterase from Sinorhizobium meliloti (2016), FEBS Lett., 590, 1242-1252 .
[Nghi 2015] Nghi, D.; Ullrich, R.; Moritz, F.; Huong, L.; Giap, V.; Chi, D.; Hofrichter, M.; Liers, C. The ascomycete Xylaria polymorpha produces an acetyl esterase that solubilises beech wood material to release water-soluble lignin fragments (2015), J. Korean Soc. Appl. Biol. Chem., 58, 415-421 .
[Jamrichova 2015] Jamrichova, D.; Godany, A.; Urbanikova, L. Optimization of expression conditions of the acetylesterase CE16 from Hypocrea jecorina encoded by a synthetic gene and expressed in Escherichia coli cells (2015), Nova Biotechnol. Chim., 14, 201-211 .
[Wu 2017] Wu, Z.; Chen, J.; Zhang, Z.; Ma, L.; Xu, T.; Yu, H.; Zhang, Q.; Chen, Y. Development of Escherichia coli strain with enhanced enzymatic activity of acetyl esterase using a strategy of tandem repetitive promoters (2017), Waste Biomass Valor., 8, 2339-2348 .